Candidate Homo sapiens genes, from OCR of the figure and alias matching: CAD, CP, C3, FH, CR1, CS, C6, C7, C9, VTN, PLG
Candidate Mus musculus genes, from OCR of the figure and alias matching: Cad, Cp, C3, fd, fh, cri, Cea, Cs, C6, C7, C9, Vtn, Plg

Caption: Concept of ex vivo complement deposition on endothelial cells. An ex vivo endothelial assay was developed to reproduce human pathological conditions and their complexity. The assay consists of the detection and quantification of complement component deposition on the cultured endothelial cells (EC) surface after incubation with human serum. The EC surface was used as the regulatory surface. (A) In serum from healthy individuals, the alternative pathway is active at low levels but tightly regulated in the fluid phase by regulators, resulting in a very low level of complement activation product deposition on the EC surface. The detection of an increased complement deposition when incubation is performed with pathological serum (B) could result in either i) complement overactivation that overwhelms EC capacity of regulation (orange) or ii) defect in complement regulation in fluid or solid phase. Both are induced by tested human serum incubated with EC. Orange arrows represent some mechanisms involved in complement overactivation in serum (1): the participation of a coactivation of classical/alternative pathway due to pathological immunoglobins, immune complexes, or lectin pathway activation by polymeric IgA in IgA nephropathy (2), an increase in the formation of fluid phase C3 convertases in the presence of heme or fluid phase activating surface, and the stabilization of C3 (3) or C5 (4) convertases by pathological immunoglobulins, such as C3 and C5 nephritic factors. Red crosses represent potential defects in alternative complement pathway regulation in the fluid phase (1) and on the cell surface (2, 3). These defects in complement regulation could be the consequence of inhibition of the main alternative pathway regulator FH due to anti-factor H antibodies (such as in aHUS), a lack of function, or a quantitative deficiency of FH and FI due to pathological genetic variants. *CR1: weak expression of CR1 on endothelial cells. CR1, complement receptor 1 (CD35); FB, factor B; FD, factor D; FH, factor H; FI, factor I; FP, properdin; MCP, membrane cofactor protein.
Paper: Ex Vivo Test for Measuring Complement Attack on Endothelial Cells: From Research to Bedside. Marie-Sophie Meuleman, et al. Front Immunol. 2022;13:860689. PMC9041553, F2
Pathway figure: Ex Vivo Test for Measuring Complement Attack on Endothelial Cells: From Research to Bedside
